# Fosl1 (fos-like antigen 1)

Organism: Mus musculus
Source: TRRUST v2
Content: regulatory links found by sentence-based text mining and checked by hand

Activated targets (1):
- Jun (Jun proto-oncogene, AP-1 transcription factor subunit): PMID 10208434

Repressed targets (5):
- Nfe2l2 (nuclear factor, erythroid derived 2, like 2): PMID 22393254
- Fos (Fos proto-oncogene, AP-1 transcription factor subunit): PMID 10208434
- Prdm1 (PR domain containing 1, with ZNF domain): PMID 25288397
- Thbs2 (thrombospondin 2): PMID 16598380
- Thbs1 (thrombospondin 1): PMID 16598380

Targets, direction not stated (1):
- Mmp2 (matrix metallopeptidase 2): PMID 20353950
